MicroRNAs Are Part of the Regulatory Network that Controls EGF Induced Apoptosis, Including Elements of the JAK/STAT Pathway, in A431 Cells
MicroRNAs Are Part of the Regulatory Network that Controls EGF Induced Apoptosis, Including Elements of the JAK/STAT Pathway, in A431 Cells. Ibrahim Alanazi, et al. PLoS One. 2015;10(3):e0120337. PMC4364457, Fig 3

There was no difference in the networks identified using pairwise proteomics data based on single time points from 3 or 12h after EGF treatment. Anti-apoptotic genes coloured in pink, pro-apoptotic genes coloured in light blue, genes with no reported involvement in apoptosis coloured in yellow. Octagonal shape indicates up-regulated genes. Squares for down-regulated genes. MicroRNAs negatively correlated with respect to target have red edges while MicroRNAs positively correlated with respect to target have blue edges. Diamonds indicate targets with isoforms that are both up and down regulated. Represented protein classes include: chaperone (TCP1 and CCT6A), cytoskeletal protein (EZR, DSTN, CAP1, TUBA1B and ACTB), isomerase (PPIA) and nucleic acid binding (XRCC6).

Candidate Homo sapiens genes, from OCR of the figure and alias matching: MIR596, TCP1, EZR, CFL1, BANF1, ACTB, TUBA1B, DSTN, PPIA, XRCC6, CAP1, CCT6A
